Sodium/iodide cotransporter (SLC5A5, UniProt Q92911)

Organism: Homo sapiens

Function:
Mediates iodide uptake in the thyroid gland.

Transport:
Sodium: Blood Vessel => Cytosol; Iodide: Blood Vessel => Cytosol; transporter in Cell Membrane